Published model iPP668: genome-scale metabolic model of an organism that the file does not name

The model has 1361 reactions, 1178 metabolites and 0 genes. Metabolites by compartment: cytoplasm 608, mitochondria 235, extracellular 149, glyoxysome 84, nucleus 35, endoplasmic reticulum 28, vacuole 24, Golgi 15.
The model file names no subsystems; reactions are grouped by the subsystem or pathway that their identifiers have in BiGG, VMH, KEGG or MetaCyc, so a group may be only a fragment of its pathway.

Subsystems (reactions, genes):
- Exchange and demand reactions: 149, 0
- Reactions with no subsystem: 133, 0
- Transport, extracellular: 112, 0
- Transport, Mitochondrial: 82, 0
- Nucleotide Salvage Pathway: 72, 0
- Transport: 51, 0
- Cofactor and Prosthetic Group Biosynthesis: 45, 0
- tRNA charging: 33, 0
- Arginine and proline metabolism: 32, 0
- Fatty Acid Degradation: 32, 0
- Alternate Carbon Metabolism: 27, 0
- Fatty Acid Metabolism: 27, 0
- Purine and Pyrimidine Biosynthesis: 27, 0
- Sphingolipid metabolism: 23, 0
- Tyrosine, Tryptophan, and Phenylalanine Metabolism: 23, 0
- Transport, Vacuolar: 23, 0
- Fatty acid biosynthesis: 22, 0
- Complex Alcohol Metabolism: 21, 0
- Valine, leucine, and isoleucine metabolism: 20, 0
- Pyruvate metabolism: 17, 0
- Citric Acid Cycle: 17, 0
- Folate Metabolism: 17, 0
- Glycolysis / Gluconeogenesis: 17, 0
- Sterol Metabolism: 17, 0
- Methionine Metabolism: 13, 0
- Transport, Peroxisomal: 13, 0
- Threonine and Lysine Metabolism: 12, 0
- Pentose phosphate pathway: 12, 0
- Histidine metabolism: 11, 0
- Tryptophan metabolism: 10, 0
- Quinone Biosynthesis: 9, 0
- Glycine and Serine Metabolism: 9, 0
- Oxidative Phosphorylation: 9, 0
- Glutamate metabolism: 9, 0
- Transport, Endoplasmic Reticular: 8, 0
- Alanine and Aspartate Metabolism: 8, 0
- Glycine, serine and threonine metabolism: 7, 0
- Pantothenate and CoA biosynthesis: 7, 0
- Sterol Biosynthesis: 7, 0
- Anaplerotic Reactions: 7, 0
- Inositol phosphate metabolism: 7, 0
- NAD Biosynthesis: 7, 0
- Other Amino Acid Metabolism: 6, 0
- Cysteine Metabolism: 6, 0
- Glycerophospholipid metabolism: 6, 0
- Fatty acid elongation: 6, 0
- Fructose and mannose metabolism: 6, 0
- Ubiquinone Biosynthesis: 5, 0
- Urea cycle/amino group metabolism: 5, 0
- Riboflavin metabolism: 5, 0
- Nucleotides: 5, 0
- Glycerolipid metabolism: 5, 0
- Transport, Nuclear: 5, 0
- Glycoprotein Metabolism: 5, 0
- Cholesterol metabolism: 5, 0
- Thiamine metabolism: 5, 0
- Heme Biosynthesis: 4, 0
- Fatty acid activation: 4, 0
- Starch and sucrose metabolism: 3, 0
- Nitrogen metabolism: 3, 0
- Glycine, serine, alanine, and threonine metabolism: 3, 0
- Fatty acid oxidation: 3, 0
- Tyrosine metabolism: 3, 0
- Cell Envelope Biosynthesis: 3, 0
- Methylglyoxal Metabolism: 3, 0
- Porphyrin and chlorophyll metabolism: 3, 0
- NAD Metabolism: 3, 0
- Vitamin B6 metabolism: 3, 0
- Aminosugars metabolism: 2, 0
- Membrane Lipid Metabolism: 2, 0
- Purine metabolism: 2, 0
- Arabinose Metabolism: 2, 0
- Purine synthesis: 2, 0
- Transport, Golgi Apparatus: 2, 0
- Glutathione metabolism: 2, 0
- Phospholipid Metabolism: 2, 0
- Transport of unknown mechanism: 1, 0
- Lysine metabolism: 1, 0
- Fatty acid synthesis: 1, 0
- IMP Biosynthesis: 1, 0
- Pentose and glucuronate interconversions: 1, 0
- Asparagine metabolism: 1, 0
- Biomass and maintenance functions: 1, 0
- Biotin metabolism: 1, 0
- Steroid biosynthesis: 1, 0
- ROS Detoxification: 1, 0
- Carnitine shuttle: 1, 0
- Nucleotide Metabolism: 1, 0
- Pyrimidine metabolism: 1, 0
- Methane metabolism: 1, 0
- Galactose metabolism: 1, 0
- Terpenoid backbone biosynthesis: 1, 0
- GlycolysisGluconeogenesis: 1, 0
- Butanoate metabolism: 1, 0
- --: 1, 0
- C5-Branched dibasic acid metabolism: 1, 0
- Phospholipid Biosynthesis: 1, 0
- Nicotinate and nicotinamide metabolism: 1, 0
- TCA cycle: 1, 0
- Aromatic Compounds Degradation, Phenylacetyl CoA Catabolom: 1, 0
- Pyridoxine Metabolism: 1, 0
- Proline Metabolism: 1, 0
- Cofactor and Prosthetic Group Metabolism: 1, 0
- Xylose Metabolism: 1, 0

Biomass reaction BIOMASS: 1.701 13BDglcn [cytoplasm] + 0.349 ala-L [cytoplasm] + 0.051 amp [cytoplasm] + 0.22 arg-L [cytoplasm] + 0.143 asn-L [cytoplasm] + 0.143 asp-L [cytoplasm] + 20.4 atp [cytoplasm] + 1e-06 camp [cytoplasm] + 1e-06 chitin [cytoplasm] + 0.0001 clpn_PP [mitochondria] + 0.05 cmp [cytoplasm] + 1e-06 coa [cytoplasm] + 0.0049 cys-L [cytoplasm] + 0.00118 damp [cytoplasm] + 0.000822 dcmp [cytoplasm] + 0.000822 dgmp [cytoplasm] + 0.00118 dtmp [cytoplasm] + 0.0007 epist [cytoplasm] + 0.0388 ergst [cytoplasm] + 1e-06 fad [cytoplasm] + 0.0007 fecost [cytoplasm] + 0.303 gln-L [cytoplasm] + 0.303 glu-L [cytoplasm] + 0.233 gly [cytoplasm] + 0.1689 glycogen [cytoplasm] + 0.051 gmp [cytoplasm] + 1e-06 gthrd [cytoplasm] + 20.4 h2o [cytoplasm] + 0.0585 his-L [cytoplasm] + 0.135 ile-L [cytoplasm] + 0.0002 lanost [cytoplasm] + 0.228 leu-L [cytoplasm] + 0.207 lys-L [cytoplasm] + 0.025 met-L [cytoplasm] + 1e-06 nad [cytoplasm] + 0.05 orn [cytoplasm] + 8e-05 pa_PP [cytoplasm] + 0.0072 pc_PP [cytoplasm] + 0.0039 pe_PP [cytoplasm] + 0.099 phe-L [cytoplasm] + 1e-06 pheme [mitochondria] + 0.12 pro-L [cytoplasm] + 8e-05 ps_PP [cytoplasm] + 0.0002 ptd1ino_PP [cytoplasm] + 1e-06 q6 [mitochondria] + 0.21 ser-L [cytoplasm] + 1e-06 thf [cytoplasm] + 1e-06 thm [cytoplasm] + 0.189 thr-L [cytoplasm] + 0.0096 tre [cytoplasm] + 0.0356 triglyc_PP [cytoplasm] + 0.0457 trp-L [cytoplasm] + 0.0696 tyr-L [cytoplasm] + 0.067 ump [cytoplasm] + 0.182 val-L [cytoplasm] + 0.002 zymst [cytoplasm] => 20.4 adp [cytoplasm] + 20.4 h [cytoplasm] + 20.4 pi [cytoplasm]